ANGPTL1 (Homo sapiens): relations recorded in Comparative Toxicogenomics Database
Gene-to-gene relations here were derived automatically, often by joining two papers through a shared chemical. They need not mean that one gene acts on the other.

ANGPTL1 has its expression controlled by INS [PMID 28628672]; PPARA [PMID 19710929].
ANGPTL1 is affected by 3-isobutyl-1-methyl-7H-xanthine [PMID 28628672]; 8-Br-cAMP [PMID 22079614]; Arsenic Trioxide [PMID 26705709]; Lactic Acid [PMID 30851411]; benzo[a]pyrene [PMID 20106945, 21632981, 22228805, 22316170]; benzo[a]pyrene diol epoxide I [PMID 26238291]; bis(2-ethylhexyl) phthalate [PMID 31163220]; bisphenol A [PMID 28628672]; copper(II) sulfate [PMID 19549813]; cyclosporin A [PMID 25562108]; dexamethasone [PMID 25047013, 28628672]; dicrotophos [PMID 28302478]; doxorubicin [PMID 29803840]; geldanamycin [PMID 26705709]; indometacin [PMID 28628672]; leflunomide [PMID 28988120]; mancozeb [PMID 33396126]; nickel atom [PMID 24768652, 25583101]; permethrin [PMID 37047231]; pirinixic acid [PMID 19710929]; rofecoxib [PMID 17070997]; trichostatin A [PMID 26705709]; triclosan [PMID 30510588]; urethane [PMID 28818685]; valproic acid [PMID 25979313, 29154799].
ANGPTL1 is affected by vanadyl sulfate [PMID 16330358].